# LPA4 receptor
Class: G protein-coupled receptor
Family: Lysophospholipid (LPA) receptors
Genes: human LPAR4; mouse Lpar4; rat Lpar4

Ligands:
Endogenous: LPA (agonist; pKd 7.3; human; PMID 12724320)
Endogenous: LPA (agonist; pKd 7.3; mouse; PMID 12724320)
Endogenous: farnesyl diphosphate (antagonist; pIC50 5.7; human; PMID 19366702)
AM966 (antagonist; pIC50 5.1; human; PMID 20649573)
[1-bromo-(3S)-hydrox-4-(palmitoyloxy)butyl]phosphate (antagonist; pIC50 6.6; human; PMID 18781939)
farnesyl monophosphate (antagonist, selective; pIC50 5.8; human; PMID 19366702)